Sterigmatocystin biosynthesis in Aspergillus nidulans (strain FGSC A4 / ATCC 38163 / CBS 112.46 / NRRL 194 / M139) (Emericella nidulans)

Class: Mycotoxin biosynthesis

Member: Demethylsterigmatocystin 6-O-methyltransferase stcP, UniProt P9WEP8, EC 2.1.1.109
  6-demethylsterigmatocystin + S-adenosyl-L-methionine = sterigmatocystin + S-adenosyl-L-homocysteine + H(+) [RHEA:11504] PMID:8900026
  Evidence for the pathway: experimental (PMID:8643646, PMID:8900026)
Member: Norsolorinic acid synthase stcA, gene stcA, UniProt Q12397, EC 2.3.1.221
  hexanoyl-[ACP] + 7 malonyl-CoA + 6 H(+) = noranthrone + holo-[ACP] + 7 CO2 + 7 CoA + 2 H2O [RHEA:35179]
  Cofactors: pantetheine 4'-phosphate
  Evidence for the pathway: experimental (PMID:7642507, PMID:8643646)
Member: Cytochrome P450 monooxygenase stcB, gene stcB, UniProt Q12608, EC 1.14.-.-
  Cofactors: heme
  Function: Cytochrome P450 monooxygenase; part of the gene cluster that mediates the biosynthesis of sterigmatocystin (ST), a polyketide-derived furanocoumarin which is part of the most toxic and carcinogenic compounds among the known mycotoxins (PubMed:10618248, PubMed:8643646). The first step in the biosynthesis of sterigmatocystin is the production of hexanoate by the fatty acid synthase (FAS) units stcJ and stcK (PubMed:8962148). The polyketide backbone is assembled by the non-reducing polyketide synthase stcA by condensation of the starter hexanoyl-CoA and 7 malonyl-CoA extender units followed by cyclization and release of norsolorinic acid (By similarity). Norsolorinic acid is the first stable intermediate in the biosynthesis of sterigmatocystin and is converted into averantin (AVN) by the ketoreductase stcE which reduces the hexanoate ketone to an alcohol (Probable) (PubMed:8643646). Averantin is then oxidized into 5'-hydroxyaverantin (HAVN) by the cytochrome P450 monooxygenase stcF (PubMed:10618248). 5'-hydroxyaverantin is further converted to 5'-oxyaverantin (OAVN) by the 5'-hydroxyaverantin dehydrogenase stcG (PubMed:24957370). The next step is the conversion of OAVN into averufin (AVF) which is catalyzed by a yet to be identified enzyme (PubMed:24957370). The cytochrome P450 monooxygenase stcB and the flavin-binding monooxygenase stcW are both required for the conversion of averufin to 1-hydroxyversicolorone (PubMed:10618248). The esterase stcI probably catalyzes the formation of versiconal hemiacetal acetate from 1-hydroxyversicolorone (PubMed:24957370). The oxydoreductase stcN then probably catalyzes the biosynthetic step from versiconal to versicolorin B (VERB) (PubMed:24957370). The next step is performed by the versicolorin B desaturase stcL to produce versicolorin A (VERA) (PubMed:8999832). The ketoreductase stcU and the cytochrome P450 monooxygenase stcS are involved in the conversion of versicolorin A to demethylsterigmatocystin (PubMed:7486998). The Baeyer-Villiger oxidas stcQ and the reductase stcR might be involved in the biosynthetic step from versicolorin A to demethylsterigmatocystin (PubMed:24957370). The final step in the biosynthesis of sterigmatocystin is the methylation of demethylsterigmatocystin catalyzed by the methyltransferase stcP (PubMed:8900026).
  Evidence for the pathway: experimental (PMID:10618248, PMID:8643646)
Member: Peroxidase stcC, gene stcC, UniProt Q00668, EC 1.11.1.-
  Cofactors: heme b, Mn(2+)
  Function: Peroxidase; part of the gene cluster that mediates the biosynthesis of sterigmatocystin (ST), a polyketide-derived furanocoumarin which is part of the most toxic and carcinogenic compounds among the known mycotoxins (PubMed:8643646). The first step in the biosynthesis of sterigmatocystin is the production of hexanoate by the fatty acid synthase (FAS) units stcJ and stcK (PubMed:8962148). The polyketide backbone is assembled by the non-reducing polyketide synthase stcA by condensation of the starter hexanoyl-CoA and 7 malonyl-CoA extender units followed by cyclization and release of norsolorinic acid (By similarity). Norsolorinic acid is the first stable intermediate in the biosynthesis of sterigmatocystin and is converted into averantin (AVN) by the ketoreductase stcE which reduces the hexanoate ketone to an alcohol (Probable) (PubMed:8643646). Averantin is then oxidized into 5'-hydroxyaverantin (HAVN) by the cytochrome P450 monooxygenase stcF (PubMed:10618248). 5'-hydroxyaverantin is further converted to 5'-oxyaverantin (OAVN) by the 5'-hydroxyaverantin dehydrogenase stcG (PubMed:24957370). The next step is the conversion of OAVN into averufin (AVF) which is catalyzed by a yet to be identified enzyme (PubMed:24957370). The cytochrome P450 monooxygenase stcB and the flavin-binding monooxygenase stcW are both required for the conversion of averufin to 1-hydroxyversicolorone (PubMed:10618248). The esterase stcI probably catalyzes the formation of versiconal hemiacetal acetate from 1-hydroxyversicolorone (PubMed:24957370). The oxydoreductase stcN then probably catalyzes the biosynthetic step from versiconal to versicolorin B (VERB) (PubMed:24957370). The next step is performed by the versicolorin B desaturase stcL to produce versicolorin A (VERA) (PubMed:8999832). The ketoreductase stcU and the cytochrome P450 monooxygenase stcS are involved in the conversion of versicolorin A to demethylsterigmatocystin (PubMed:7486998). The Baeyer-Villiger oxidas stcQ and the reductase stcR might be involved in the biosynthetic step from versicolorin A to demethylsterigmatocystin (PubMed:24957370). The final step in the biosynthesis of sterigmatocystin is the methylation of demethylsterigmatocystin catalyzed by the methyltransferase stcP (PubMed:8900026).
  Evidence for the pathway: experimental (PMID:8643646)
Member: Norsolorinic acid ketoreductase stcE, gene stcE, UniProt Q00674, EC 1.1.1.349
  (1'S)-averantin + NADP(+) = norsolorinic acid + NADPH + H(+) [RHEA:35447]
  Evidence for the pathway: experimental (PMID:8643646)
Member: Cytochrome P450 monooxygenase stcF, gene stcF, UniProt Q12609, EC 1.14.-.-
  Cofactors: heme
  Function: Cytochrome P450 monooxygenase; part of the gene cluster that mediates the biosynthesis of sterigmatocystin (ST), a polyketide-derived furanocoumarin which is part of the most toxic and carcinogenic compounds among the known mycotoxins (PubMed:10618248, PubMed:8643646). The first step in the biosynthesis of sterigmatocystin is the production of hexanoate by the fatty acid synthase (FAS) units stcJ and stcK (PubMed:8962148). The polyketide backbone is assembled by the non-reducing polyketide synthase stcA by condensation of the starter hexanoyl-CoA and 7 malonyl-CoA extender units followed by cyclization and release of norsolorinic acid (By similarity). Norsolorinic acid is the first stable intermediate in the biosynthesis of sterigmatocystin and is converted into averantin (AVN) by the ketoreductase stcE which reduces the hexanoate ketone to an alcohol (Probable) (PubMed:8643646). Averantin is then oxidized into 5'-hydroxyaverantin (HAVN) by the cytochrome P450 monooxygenase stcF (PubMed:10618248). 5'-hydroxyaverantin is further converted to 5'-oxyaverantin (OAVN) by the 5'-hydroxyaverantin dehydrogenase stcG (PubMed:24957370). The next step is the conversion of OAVN into averufin (AVF) which is catalyzed by a yet to be identified enzyme (PubMed:24957370). The cytochrome P450 monooxygenase stcB and the flavin-binding monooxygenase stcW are both required for the conversion of averufin to 1-hydroxyversicolorone (PubMed:10618248). The esterase stcI probably catalyzes the formation of versiconal hemiacetal acetate from 1-hydroxyversicolorone (PubMed:24957370). The oxydoreductase stcN then probably catalyzes the biosynthetic step from versiconal to versicolorin B (VERB) (PubMed:24957370). The next step is performed by the versicolorin B desaturase stcL to produce versicolorin A (VERA) (PubMed:8999832). The ketoreductase stcU and the cytochrome P450 monooxygenase stcS are involved in the conversion of versicolorin A to demethylsterigmatocystin (PubMed:7486998). The Baeyer-Villiger oxidas stcQ and the reductase stcR might be involved in the biosynthetic step from versicolorin A to demethylsterigmatocystin (PubMed:24957370). The final step in the biosynthesis of sterigmatocystin is the methylation of demethylsterigmatocystin catalyzed by the methyltransferase stcP (PubMed:8900026).
  Evidence for the pathway: experimental (PMID:10618248, PMID:8643646)
Member: Versiconal hemiacetal acetate esterase stcI, gene stcI, UniProt Q00675, EC 3.1.1.94
  (2S,3S)-versiconal hemiacetal acetate + H2O = (2S-3S)-versiconal hemiacetal + acetate + H(+) [RHEA:35715]
  (3S)-versiconol acetate + H2O = (S)-versiconol + acetate + H(+) [RHEA:35719]
  Function: Esterase; part of the gene cluster that mediates the biosynthesis of sterigmatocystin (ST), a polyketide-derived furanocoumarin which is part of the most toxic and carcinogenic compounds among the known mycotoxins (PubMed:8643646). The first step in the biosynthesis of sterigmatocystin is the production of hexanoate by the fatty acid synthase (FAS) units stcJ and stcK (PubMed:8962148). The polyketide backbone is assembled by the non-reducing polyketide synthase stcA by condensation of the starter hexanoyl-CoA and 7 malonyl-CoA extender units followed by cyclization and release of norsolorinic acid (By similarity). Norsolorinic acid is the first stable intermediate in the biosynthesis of sterigmatocystin and is converted into averantin (AVN) by the ketoreductase stcE which reduces the hexanoate ketone to an alcohol (Probable) (PubMed:8643646). Averantin is then oxidized into 5'-hydroxyaverantin (HAVN) by the cytochrome P450 monooxygenase stcF (PubMed:10618248). 5'-hydroxyaverantin is further converted to 5'-oxyaverantin (OAVN) by the 5'-hydroxyaverantin dehydrogenase stcG (PubMed:24957370). The next step is the conversion of OAVN into averufin (AVF) which is catalyzed by a yet to be identified enzyme (PubMed:24957370). The cytochrome P450 monooxygenase stcB and the flavin-binding monooxygenase stcW are both required for the conversion of averufin to 1-hydroxyversicolorone (PubMed:10618248). The esterase stcI probably catalyzes the formation of versiconal hemiacetal acetate from 1-hydroxyversicolorone (PubMed:24957370). The oxydoreductase stcN then probably catalyzes the biosynthetic step from versiconal to versicolorin B (VERB) (PubMed:24957370). The next step is performed by the versicolorin B desaturase stcL to produce versicolorin A (VERA) (PubMed:8999832). The ketoreductase stcU and the cytochrome P450 monooxygenase stcS are involved in the conversion of versicolorin A to demethylsterigmatocystin (PubMed:7486998). The Baeyer-Villiger oxidas stcQ and the reductase stcR might be involved in the biosynthetic step from versicolorin A to demethylsterigmatocystin (PubMed:24957370). The final step in the biosynthesis of sterigmatocystin is the methylation of demethylsterigmatocystin catalyzed by the methyltransferase stcP (PubMed:8900026).
  Evidence for the pathway: experimental (PMID:8643646)
Member: Fatty acid synthase alpha subunit stcJ, gene stcJ, UniProt Q00681, EC 2.3.1.86, 1.1.1.100, 2.3.1.41
  acetyl-CoA + n malonyl-CoA + 2n NADPH + 4n H(+) = a long-chain-acyl-CoA + n CoA + n CO2 + 2n NADP(+).
  a fatty acyl-[ACP] + malonyl-[ACP] + H(+) = a 3-oxoacyl-[ACP] + holo-[ACP] + CO2 [RHEA:22836]
  a (3R)-hydroxyacyl-[ACP] + NADP(+) = a 3-oxoacyl-[ACP] + NADPH + H(+) [RHEA:17397]
  Evidence for the pathway: experimental (PMID:8643646, PMID:8962148)
Member: Fatty acid synthase beta subunit stcK, gene stcK, UniProt Q00706, EC 2.3.1.86, 4.2.1.59, 1.3.1.9, 2.3.1.38, 2.3.1.39, 3.1.2.14
  acetyl-CoA + n malonyl-CoA + 2n NADPH + 4n H(+) = a long-chain-acyl-CoA + n CoA + n CO2 + 2n NADP(+).
  holo-[ACP] + acetyl-CoA = acetyl-[ACP] + CoA [RHEA:41788]
  holo-[ACP] + malonyl-CoA = malonyl-[ACP] + CoA [RHEA:41792]
  a (3R)-hydroxyacyl-[ACP] = a (2E)-enoyl-[ACP] + H2O [RHEA:13097]
  a 2,3-saturated acyl-[ACP] + NAD(+) = a (2E)-enoyl-[ACP] + NADH + H(+) [RHEA:10240]
  (9Z)-octadecenoyl-[ACP] + H2O = (9Z)-octadecenoate + holo-[ACP] + H(+) [RHEA:15057]
  Evidence for the pathway: experimental (PMID:8643646)
Member: Versicolorin B desaturase stcL, gene stcL, UniProt Q00707, EC 1.14.19.n5
  versicolorin B + NADPH + O2 + H(+) = versicolorin A + NADP(+) + 2 H2O [RHEA:35743] PMID:8999832
  Cofactors: heme
  Location: Membrane; Single-pass membrane protein
  Function: Cytochrome P450 monooxygenase; part of the gene cluster that mediates the biosynthesis of sterigmatocystin (ST), a polyketide-derived furanocoumarin which is part of the most toxic and carcinogenic compounds among the known mycotoxins (PubMed:8643646, PubMed:8999832). The first step in the biosynthesis of sterigmatocystin is the production of hexanoate by the fatty acid synthase (FAS) units stcJ and stcK (PubMed:8962148). The polyketide backbone is assembled by the non-reducing polyketide synthase stcA by condensation of the starter hexanoyl-CoA and 7 malonyl-CoA extender units followed by cyclization and release of norsolorinic acid (By similarity). Norsolorinic acid is the first stable intermediate in the biosynthesis of sterigmatocystin and is converted into averantin (AVN) by the ketoreductase stcE which reduces the hexanoate ketone to an alcohol (Probable) (PubMed:8643646). Averantin is then oxidized into 5'-hydroxyaverantin (HAVN) by the cytochrome P450 monooxygenase stcF (PubMed:10618248). 5'-hydroxyaverantin is further converted to 5'-oxyaverantin (OAVN) by the 5'-hydroxyaverantin dehydrogenase stcG (PubMed:24957370). The next step is the conversion of OAVN into averufin (AVF) which is catalyzed by a yet to be identified enzyme (PubMed:24957370). The cytochrome P450 monooxygenase stcB and the flavin-binding monooxygenase stcW are both required for the conversion of averufin to 1-hydroxyversicolorone (PubMed:10618248). The esterase stcI probably catalyzes the formation of versiconal hemiacetal acetate from 1-hydroxyversicolorone (PubMed:24957370). The oxydoreductase stcN then probably catalyzes the biosynthetic step from versiconal to versicolorin B (VERB) (PubMed:24957370). The next step is performed by the versicolorin B desaturase stcL to produce versicolorin A (VERA) (PubMed:8999832). The ketoreductase stcU and the cytochrome P450 monooxygenase stcS are involved in the conversion of versicolorin A to demethylsterigmatocystin (PubMed:7486998). The Baeyer-Villiger oxidas stcQ and the reductase stcR might be involved in the biosynthetic step from versicolorin A to demethylsterigmatocystin (PubMed:24957370). The final step in the biosynthesis of sterigmatocystin is the methylation of demethylsterigmatocystin catalyzed by the methyltransferase stcP (PubMed:8900026).
  Evidence for the pathway: experimental (PMID:8643646, PMID:8999832)
Member: Versicolorin B synthase stcN, gene stcN, UniProt C8VDT4, EC 4.2.1.143, 4.2.1.142
  (2S-3S)-versiconal hemiacetal = versicolorin B + H2O [RHEA:33859]
  (S)-5'-oxoaverantin + H(+) = (1'S,5'S)-averufin + H2O [RHEA:35671]
  Cofactors: FAD
  Location: Cytoplasm, cytosol
  Evidence for the pathway: experimental (PMID:8643646)
Member: Averufin oxidase stcO, gene stcO, UniProt Q00710, EC 1.-.-.-
  Location: Membrane; Single-pass membrane protein
  Function: Averufin oxidase; part of the gene cluster that mediates the biosynthesis of sterigmatocystin (ST), a polyketide-derived furanocoumarin which is part of the most toxic and carcinogenic compounds among the known mycotoxins (PubMed:8643646). The first step in the biosynthesis of sterigmatocystin is the production of hexanoate by the fatty acid synthase (FAS) units stcJ and stcK (PubMed:8962148). The polyketide backbone is assembled by the non-reducing polyketide synthase stcA by condensation of the starter hexanoyl-CoA and 7 malonyl-CoA extender units followed by cyclization and release of norsolorinic acid (By similarity). Norsolorinic acid is the first stable intermediate in the biosynthesis of sterigmatocystin and is converted into averantin (AVN) by the ketoreductase stcE which reduces the hexanoate ketone to an alcohol (Probable) (PubMed:8643646). Averantin is then oxidized into 5'-hydroxyaverantin (HAVN) by the cytochrome P450 monooxygenase stcF (PubMed:10618248). 5'-hydroxyaverantin is further converted to 5'-oxyaverantin (OAVN) by the 5'-hydroxyaverantin dehydrogenase stcG (PubMed:24957370). The next step is the conversion of OAVN into averufin (AVF) which is catalyzed by a yet to be identified enzyme (PubMed:24957370). The cytochrome P450 monooxygenase stcB and the flavin-binding monooxygenase stcW are both required for the conversion of averufin to 1-hydroxyversicolorone (PubMed:10618248). The esterase stcI probably catalyzes the formation of versiconal hemiacetal acetate from 1-hydroxyversicolorone (PubMed:24957370). The oxydoreductase stcN then probably catalyzes the biosynthetic step from versiconal to versicolorin B (VERB) (PubMed:24957370). The next step is performed by the versicolorin B desaturase stcL to produce versicolorin A (VERA) (PubMed:8999832). The ketoreductase stcU and the cytochrome P450 monooxygenase stcS are involved in the conversion of versicolorin A to demethylsterigmatocystin (PubMed:7486998). The Baeyer-Villiger oxidas stcQ and the reductase stcR might be involved in the biosynthetic step from versicolorin A to demethylsterigmatocystin (PubMed:24957370). The final step in the biosynthesis of sterigmatocystin is the methylation of demethylsterigmatocystin catalyzed by the methyltransferase stcP (PubMed:8900026).
  Evidence for the pathway: experimental (PMID:8643646)
Member: Oxidoreductase stcQ, gene stcQ, UniProt Q00713, EC 1.-.-.-
  Function: Oxidoreductase; part of the gene cluster that mediates the biosynthesis of sterigmatocystin (ST), a polyketide-derived furanocoumarin which is part of the most toxic and carcinogenic compounds among the known mycotoxins (PubMed:8643646). The first step in the biosynthesis of sterigmatocystin is the production of hexanoate by the fatty acid synthase (FAS) units stcJ and stcK (PubMed:8962148). The polyketide backbone is assembled by the non-reducing polyketide synthase stcA by condensation of the starter hexanoyl-CoA and 7 malonyl-CoA extender units followed by cyclization and release of norsolorinic acid (By similarity). Norsolorinic acid is the first stable intermediate in the biosynthesis of sterigmatocystin and is converted into averantin (AVN) by the ketoreductase stcE which reduces the hexanoate ketone to an alcohol (Probable) (PubMed:8643646). Averantin is then oxidized into 5'-hydroxyaverantin (HAVN) by the cytochrome P450 monooxygenase stcF (PubMed:10618248). 5'-hydroxyaverantin is further converted to 5'-oxyaverantin (OAVN) by the 5'-hydroxyaverantin dehydrogenase stcG (PubMed:24957370). The next step is the conversion of OAVN into averufin (AVF) which is catalyzed by a yet to be identified enzyme (PubMed:24957370). The cytochrome P450 monooxygenase stcB and the flavin-binding monooxygenase stcW are both required for the conversion of averufin to 1-hydroxyversicolorone (PubMed:10618248). The esterase stcI probably catalyzes the formation of versiconal hemiacetal acetate from 1-hydroxyversicolorone (PubMed:24957370). The oxydoreductase stcN then probably catalyzes the biosynthetic step from versiconal to versicolorin B (VERB) (PubMed:24957370). The next step is performed by the versicolorin B desaturase stcL to produce versicolorin A (VERA) (PubMed:8999832). The ketoreductase stcU and the cytochrome P450 monooxygenase stcS are involved in the conversion of versicolorin A to demethylsterigmatocystin (PubMed:7486998). The Baeyer-Villiger oxidas stcQ and the reductase stcR might be involved in the biosynthetic step from versicolorin A to demethylsterigmatocystin (PubMed:24957370). The final step in the biosynthesis of sterigmatocystin is the methylation of demethylsterigmatocystin catalyzed by the methyltransferase stcP (PubMed:8900026).
  Evidence for the pathway: experimental (PMID:8643646)
Member: Cytochrome P450 monooxygenase stcS, gene stcS, UniProt Q00714, EC 1.14.-.-
  Cofactors: heme
  Function: Cytochrome P450 monooxygenase; part of the gene cluster that mediates the biosynthesis of sterigmatocystin (ST), a polyketide-derived furanocoumarin which is part of the most toxic and carcinogenic compounds among the known mycotoxins (PubMed:7486998, PubMed:8643646). The first step in the biosynthesis of sterigmatocystin is the production of hexanoate by the fatty acid synthase (FAS) units stcJ and stcK (PubMed:8962148). The polyketide backbone is assembled by the non-reducing polyketide synthase stcA by condensation of the starter hexanoyl-CoA and 7 malonyl-CoA extender units followed by cyclization and release of norsolorinic acid (By similarity). Norsolorinic acid is the first stable intermediate in the biosynthesis of sterigmatocystin and is converted into averantin (AVN) by the ketoreductase stcE which reduces the hexanoate ketone to an alcohol (Probable) (PubMed:8643646). Averantin is then oxidized into 5'-hydroxyaverantin (HAVN) by the cytochrome P450 monooxygenase stcF (PubMed:10618248). 5'-hydroxyaverantin is further converted to 5'-oxyaverantin (OAVN) by the 5'-hydroxyaverantin dehydrogenase stcG (PubMed:24957370). The next step is the conversion of OAVN into averufin (AVF) which is catalyzed by a yet to be identified enzyme (PubMed:24957370). The cytochrome P450 monooxygenase stcB and the flavin-binding monooxygenase stcW are both required for the conversion of averufin to 1-hydroxyversicolorone (PubMed:10618248). The esterase stcI probably catalyzes the formation of versiconal hemiacetal acetate from 1-hydroxyversicolorone (PubMed:24957370). The oxydoreductase stcN then probably catalyzes the biosynthetic step from versiconal to versicolorin B (VERB) (PubMed:24957370). The next step is performed by the versicolorin B desaturase stcL to produce versicolorin A (VERA) (PubMed:8999832). The ketoreductase stcU and the cytochrome P450 monooxygenase stcS are involved in the conversion of versicolorin A to demethylsterigmatocystin (PubMed:7486998). The Baeyer-Villiger oxidas stcQ and the reductase stcR might be involved in the biosynthetic step from versicolorin A to demethylsterigmatocystin (PubMed:24957370). The final step in the biosynthesis of sterigmatocystin is the methylation of demethylsterigmatocystin catalyzed by the methyltransferase stcP (PubMed:8900026).
  Evidence for the pathway: experimental (PMID:7486998, PMID:8643646)
Member: Glutathione S-transferase stcT, gene stcT, UniProt Q00717, EC 2.5.1.-
  Cofactors: glutathione
  Function: Glutathione S-transferase; part of the gene cluster that mediates the biosynthesis of sterigmatocystin (ST), a polyketide-derived furanocoumarin which is part of the most toxic and carcinogenic compounds among the known mycotoxins (PubMed:8643646). The first step in the biosynthesis of sterigmatocystin is the production of hexanoate by the fatty acid synthase (FAS) units stcJ and stcK (PubMed:8962148). The polyketide backbone is assembled by the non-reducing polyketide synthase stcA by condensation of the starter hexanoyl-CoA and 7 malonyl-CoA extender units followed by cyclization and release of norsolorinic acid (By similarity). Norsolorinic acid is the first stable intermediate in the biosynthesis of sterigmatocystin and is converted into averantin (AVN) by the ketoreductase stcE which reduces the hexanoate ketone to an alcohol (Probable) (PubMed:8643646). Averantin is then oxidized into 5'-hydroxyaverantin (HAVN) by the cytochrome P450 monooxygenase stcF (PubMed:10618248). 5'-hydroxyaverantin is further converted to 5'-oxyaverantin (OAVN) by the 5'-hydroxyaverantin dehydrogenase stcG (PubMed:24957370). The next step is the conversion of OAVN into averufin (AVF) which is catalyzed by a yet to be identified enzyme (PubMed:24957370). The cytochrome P450 monooxygenase stcB and the flavin-binding monooxygenase stcW are both required for the conversion of averufin to 1-hydroxyversicolorone (PubMed:10618248). The esterase stcI probably catalyzes the formation of versiconal hemiacetal acetate from 1-hydroxyversicolorone (PubMed:24957370). The oxydoreductase stcN then probably catalyzes the biosynthetic step from versiconal to versicolorin B (VERB) (PubMed:24957370). The next step is performed by the versicolorin B desaturase stcL to produce versicolorin A (VERA) (PubMed:8999832). The ketoreductase stcU and the cytochrome P450 monooxygenase stcS are involved in the conversion of versicolorin A to demethylsterigmatocystin (PubMed:7486998). The Baeyer-Villiger oxidas stcQ and the reductase stcR might be involved in the biosynthetic step from versicolorin A to demethylsterigmatocystin (PubMed:24957370). The final step in the biosynthesis of sterigmatocystin is the methylation of demethylsterigmatocystin catalyzed by the methyltransferase stcP (PubMed:8900026).
  Evidence for the pathway: experimental (PMID:8643646)
Member: Versicolorin reductase stcU, gene stcU, UniProt Q00791, EC 1.3.1.-
  (4S,8R)-2,13,16,20-tetrahydroxy-7,9-dioxapentacyclo[10.8.0.0(3,10).0(4,8).0(14,19)]icosa-1(12),2,5,10,13,16,19-heptaen-18-one + NADPH + H(+) => (4S,8R,16R)-2,13,16,20-tetrahydroxy-7,9-dioxapentacyclo[10.8.0.0(3,10).0(4,8).0(14,19)]icosa-1(12),2,5,10,13,19-hexaen-18-one + NADP(+) [RHEA:64296] PMID:8017929
  Evidence for the pathway: experimental (PMID:8017929, PMID:8643646)
Member: Norsolorinic acid reductase stcV, gene stcV, UniProt Q00727, EC 1.1.1.-
  Function: Norsolorinic acid reductase; part of the gene cluster that mediates the biosynthesis of sterigmatocystin (ST), a polyketide-derived furanocoumarin which is part of the most toxic and carcinogenic compounds among the known mycotoxins (PubMed:8643646). The first step in the biosynthesis of sterigmatocystin is the production of hexanoate by the fatty acid synthase (FAS) units stcJ and stcK (PubMed:8962148). The polyketide backbone is assembled by the non-reducing polyketide synthase stcA by condensation of the starter hexanoyl-CoA and 7 malonyl-CoA extender units followed by cyclization and release of norsolorinic acid (By similarity). Norsolorinic acid is the first stable intermediate in the biosynthesis of sterigmatocystin and is converted into averantin (AVN) by the ketoreductase stcE which reduces the hexanoate ketone to an alcohol (Probable) (PubMed:8643646). Averantin is then oxidized into 5'-hydroxyaverantin (HAVN) by the cytochrome P450 monooxygenase stcF (PubMed:10618248). 5'-hydroxyaverantin is further converted to 5'-oxyaverantin (OAVN) by the 5'-hydroxyaverantin dehydrogenase stcG (PubMed:24957370). The next step is the conversion of OAVN into averufin (AVF) which is catalyzed by a yet to be identified enzyme (PubMed:24957370). The cytochrome P450 monooxygenase stcB and the flavin-binding monooxygenase stcW are both required for the conversion of averufin to 1-hydroxyversicolorone (PubMed:10618248). The esterase stcI probably catalyzes the formation of versiconal hemiacetal acetate from 1-hydroxyversicolorone (PubMed:24957370). The oxydoreductase stcN then probably catalyzes the biosynthetic step from versiconal to versicolorin B (VERB) (PubMed:24957370). The next step is performed by the versicolorin B desaturase stcL to produce versicolorin A (VERA) (PubMed:8999832). The ketoreductase stcU and the cytochrome P450 monooxygenase stcS are involved in the conversion of versicolorin A to demethylsterigmatocystin (PubMed:7486998). The Baeyer-Villiger oxidas stcQ and the reductase stcR might be involved in the biosynthetic step from versicolorin A to demethylsterigmatocystin (PubMed:24957370). The final step in the biosynthesis of sterigmatocystin is the methylation of demethylsterigmatocystin catalyzed by the methyltransferase stcP (PubMed:8900026).
  Evidence for the pathway: experimental (PMID:8643646)
Member: FAD-binding monooxygenase stcW, gene stcW, UniProt Q00730, EC 1.14.13.-
  Cofactors: FAD
  Function: FAD-binding monooxygenase; part of the gene cluster that mediates the biosynthesis of sterigmatocystin (ST), a polyketide-derived furanocoumarin which is part of the most toxic and carcinogenic compounds among the known mycotoxins (PubMed:10618248, PubMed:8643646). The first step in the biosynthesis of sterigmatocystin is the production of hexanoate by the fatty acid synthase (FAS) units stcJ and stcK (PubMed:8962148). The polyketide backbone is assembled by the non-reducing polyketide synthase stcA by condensation of the starter hexanoyl-CoA and 7 malonyl-CoA extender units followed by cyclization and release of norsolorinic acid (By similarity). Norsolorinic acid is the first stable intermediate in the biosynthesis of sterigmatocystin and is converted into averantin (AVN) by the ketoreductase stcE which reduces the hexanoate ketone to an alcohol (Probable) (PubMed:8643646). Averantin is then oxidized into 5'-hydroxyaverantin (HAVN) by the cytochrome P450 monooxygenase stcF (PubMed:10618248). 5'-hydroxyaverantin is further converted to 5'-oxyaverantin (OAVN) by the 5'-hydroxyaverantin dehydrogenase stcG (PubMed:24957370). The next step is the conversion of OAVN into averufin (AVF) which is catalyzed by a yet to be identified enzyme (PubMed:24957370). The cytochrome P450 monooxygenase stcB and the flavin-binding monooxygenase stcW are both required for the conversion of averufin to 1-hydroxyversicolorone (PubMed:10618248). The esterase stcI probably catalyzes the formation of versiconal hemiacetal acetate from 1-hydroxyversicolorone (PubMed:24957370). The oxydoreductase stcN then probably catalyzes the biosynthetic step from versiconal to versicolorin B (VERB) (PubMed:24957370). The next step is performed by the versicolorin B desaturase stcL to produce versicolorin A (VERA) (PubMed:8999832). The ketoreductase stcU and the cytochrome P450 monooxygenase stcS are involved in the conversion of versicolorin A to demethylsterigmatocystin (PubMed:7486998). The Baeyer-Villiger oxidas stcQ and the reductase stcR might be involved in the biosynthetic step from versicolorin A to demethylsterigmatocystin (PubMed:24957370). The final step in the biosynthesis of sterigmatocystin is the methylation of demethylsterigmatocystin catalyzed by the methyltransferase stcP (PubMed:8900026).
  Evidence for the pathway: experimental (PMID:10618248, PMID:8643646)
Member: 5'-hydroxyaverantin dehydrogenase stcG, gene swtcG, UniProt A0A1U8QGV2, EC 1.1.1.352
  (1'S,5'S)-5'-hydroxyaverantin + NAD(+) = (S)-5'-oxoaverantin + NADH + H(+) [RHEA:35475]
  (1'S,5'R)-5'-hydroxyaverantin + NAD(+) = (S)-5'-oxoaverantin + NADH + 2 H(+) [RHEA:35479]
  Evidence for the pathway: experimental (PMID:8643646)
Regulator: Sterigmatocystin biosynthesis regulatory protein, gene aflR, UniProt P52957
  Location: Nucleus
  Function: Transcription factor; part of the gene cluster that mediates the biosynthesis of sterigmatocystin (ST), a polyketide-derived furanocoumarin which is part of the most toxic and carcinogenic compounds among the known mycotoxins (PubMed:8643646, PubMed:8662194). Binds to the palindromic sequence 5'-TCG(N5)CGA-3'found in the promoter regions of several sterigmatocystin cluster genes to induce their expression (PubMed:9680223).
  Evidence for the pathway: experimental (PMID:9680223)
